# Mitochondrial pyruvate carrier complex
Organism: Drosophila melanogaster
Complex Portal accession: CPX-8068
Also called: MPC complex; Pyruvate import complex
Assembly: Heterodimer

Regulates the uptake of pyruvate from the mitochondrial intermembrane space into the mitochondrial matrix.

Gene Ontology: mitochondrial inner membrane (GO:0005743); mitochondrial pyruvate transmembrane transport (GO:0006850); pyruvate transmembrane transporter activity (GO:0050833); inner mitochondrial membrane protein complex (GO:0098800)

Components:
Mpc1 (Mitochondrial pyruvate carrier 1, UniProt Q7KSC4), 1 copy
CG9396 (UniProt Q9VHB2), 1 copy

Evidence: biological system reconstruction evidence based on inference from background scientific knowledge used in manual assertion (ECO:0005547)
References: PMID 37366179, PMID 34774497